# Glycogen storage disease type XIV
KEGG disease H01954
Also called: Congenital disorder of glycosylation type It
Category: Congenital disorder of metabolism

Glycogen storage disease type XIV(GSD-XIV), also known as congenital disorder of glycosylation type It, is an autosomal recessive disorder of glycogen metabolism. GSD-XIV is caused by mutations in the PGM1 gene, which encodes the phosphoglucomutase. The clinical manifestations include hepatopathy, bifid uvula, malignant hyperthermia, hypogonadotropic hypogonadism, growth retardation, hypoglycemia, myopathy, dilated cardiomyopathy, and cardiac arrest.

[Genes]
* PGM1 (phosphoglucomutase 1)

[Pathways]
* Glycolysis / Gluconeogenesis (hsa00010)
* Galactose metabolism (hsa00052)
* Pentose phosphate pathway (hsa00030)
* Starch and sucrose metabolism (hsa00500)
* Amino sugar and nucleotide sugar metabolism (hsa00520)

[Parent group]
* Glycogen storage disease
* Muscle glycogen storage disease

[Classification]
* Human diseases > Congenital disorders of metabolism > Congenital disorders of carbohydrate metabolism
* Human diseases in ICD-11 classification > 05 Endocrine, nutritional or metabolic diseases > Metabolic disorders > Inborn errors of metabolism > 5C51  Inborn errors of carbohydrate metabolism

[Cross-references]
* ICD-11: 5C51.3
* ICD-10: E74.0
* MeSH: C567859
* OMIM: 614921

[References]
* Stojkovic T et al. Muscle glycogenosis due to phosphoglucomutase 1 deficiency. N Engl J Med 361:425-7 (2009) doi:10.1056/NEJMc0901158
* Tegtmeyer LC et al. Multiple phenotypes in phosphoglucomutase 1 deficiency. N Engl J Med 370:533-42 (2014) doi:10.1056/NEJMoa1206605
